Caption: A model of stomatal closure regulation by crosstalk between ABA, BR, and ethylene in Arabidopsis. Endogenous ABA and ethylene accumulate in response to abiotic stress. The biosynthesis of ethylene is upregulated by BR but repressed by ABA due to the transcriptional regulation of ACS genes. The ABA biosynthesis is upregulated by ethylene through MHZ4/5. ABA induces ABI4 transcript levels and the ABI4 protein, in turn, represses the transcription of the ACS genes. Ethylene also regulates stomatal closure via two ROS-dependent pathways. One pathway is mediated by the ethylene-triggered activation of the Gα protein, which in turn promotes H2O2 production by activating the NADPH oxidase gene AtRbohF and by inducing NO accumulation via the transcriptional upregulation of the nitrate reductase gene NIA1. The increased ROS (H2O2 and NO) results in stomatal closure. The second pathway, vice versa, links ethylene with reduced ROS levels via EIN2-dependent synthesis of flavonols, secondary metabolites that serve as ROS scavengers. Conversely, high levels of ABA signaling lead to elevated ROS production and stomatal closure. Positive interactions such as activation, production, and stabilization are represented with lines that end in an arrowhead →. Negative interactions such as inactivation and repression are represented by lines that end in a hammerhead ⊣. The background image of stomata was created with BioRender.
Paper: To Fight or to Grow: The Balancing Role of Ethylene in Plant Abiotic Stress Responses. Hao Chen, et al. Plants (Basel). 2022 Jan;11(1):33. PMC8747122, F3
Pathway figure: To Fight or to Grow: The Balancing Role of Ethylene in Plant Abiotic Stress Responses
